Regulator: SCN1A
Type: protein
Organism: Homo sapiens
Identifier: P35498
Protein name: Sodium channel protein type 1 subunit alpha

Targets:
SCN1A up-regulates Action_potential (phenotype) (indirect). PMID 26043074
SCN1A up-regulates the quantity of sodium(1+) (chemical) by relocalization. PMID 27262167